MTOR AMPK signaling
Parkinson's Disease Map. Organism: Homo sapiens.

Steps:
- cytosolic calcium ion homeostasis [neuron] activates Ca2+ [neuron] (PMID 22012985, 20842175)
- Ca2+ [neuron] activates Calmodulin (CALM1:Ca2+) {active} [neuron] (PMID 22012985, 20842175)
- Calmodulin (CALM1:Ca2+) {active} [neuron] activates CAMKK2 [neuron] (PMID 16054096)
- AMPK (alpha subunit (PRKAA1:PRKAA2):gamma subunit (PRKAG2:PRKAG1:PRKAG3):beta subunit (PRKAB2:PRKAB1)) [neuron] => AMPK (alpha subunit (PRKAA1 {phosphorylated at T172}:PRKAA2 {phosphorylated at T174}):gamma subunit (PRKAG1:PRKAG3:PRKAG2):beta subunit (PRKAB2:PRKAB1)) {active} [neuron] (catalysed by CAMKK2 [neuron], STK11 {active} [neuron]; PMID 22012985, 16054095, 21157483, 14614828)
- AMPK (alpha subunit (PRKAA1 {phosphorylated at T172}:PRKAA2 {phosphorylated at T174}):gamma subunit (PRKAG1:PRKAG3:PRKAG2):beta subunit (PRKAB2:PRKAB1)) {active} [neuron] activates glycolysis [neuron] (PMID 23802099)
- AMPK (alpha subunit (PRKAA1 {phosphorylated at T172}:PRKAA2 {phosphorylated at T174}):gamma subunit (PRKAG1:PRKAG3:PRKAG2):beta subunit (PRKAB2:PRKAB1)) {active} [neuron] activates TSC1:TSC2 {active} [neuron] (PMID 21157483)
- AMPK (alpha subunit (PRKAA1 {phosphorylated at T172}:PRKAA2 {phosphorylated at T174}):gamma subunit (PRKAG1:PRKAG3:PRKAG2):beta subunit (PRKAB2:PRKAB1)) {active} [neuron] activates catabolism [neuron] (PMID 23802099)
- glycolysis [neuron] activates ATP [neuron] (PMID 23802099)
- glycolysis [neuron] inhibits AMP [neuron] (PMID 23802099)
- ATP [neuron] inhibits STK11 {active} [neuron] (PMID 14614828)
- AMP [neuron] activates STK11 {active} [neuron] (PMID 14614828)
- TSC1:TSC2 {active} [neuron] activates mTORC2 (MTOR:RICTOR:MAPKAP1:MLST8:PRR5) [neuron] (PMID 18411301, 21329690)
- RHEB {GTP, active} [lysosome] => RHEB {GDP} [lysosome] (catalysed by TSC1:TSC2 {active} [neuron]; PMID 25324725, 23361334)
- TSC1:TSC2 {active} [neuron] => TSC2 {phosphorylated}:TSC1 [neuron] (catalysed by AKT1 {phosphorylated at S473, active} [neuron], MAPK1 {phosphorylated at T185, phosphorylated at Y187, active} [neuron]; PMID 19143635, 25324725, 23802099, 23361334, 21307646)
- mTORC2 (MTOR:RICTOR:MAPKAP1:MLST8:PRR5) [neuron] activates Akt pathway [neuron] (PMID 25009465, 23802099, 19963289)
- STK11 {acetylated} [neuron] + NAD(+) [neuron] => nicotinamide [neuron] + STK11 {active} [neuron] + 2''-O-acetyl-ADP-D-ribose [neuron] (catalysed by SIRT1 {active} [neuron]; PMID 26785480, 24093018, 18687677, 24786309, 24582596)
- nicotinamide [neuron] => NAD(+) [neuron] (catalysed by NAMPT [neuron]; PMID 26785480, 24786309)
- nicotinamide [neuron] activates NAD depletion [neuron] (PMID 26785480, 20181594, 21390294, 24786309)
- nicotinamide [neuron] inhibits SIRT1 {active} [neuron] (PMID 26785480, 24093018, 24786309)
- NAD(+) [neuron] => nicotinamide [neuron] (catalysed by PARP1 {active} [neuron]; PMID 25881554, 26785480, 24786309)
- NAD(+) [neuron] activates SIRT1 {active} [neuron] (PMID 26785480, 24093018, 24786309)
- NAD depletion [neuron] activates mitochondrial dysfunction [neuron] (PMID 25881554, 24232095, 21390294)
- NAD depletion [neuron] activates parthanatos [neuron] (PMID 25881554)
- NAD depletion [neuron] activates apoptosis [neuron] (PMID 25881554, 20181594, 21390294)
- nicotinamide riboside (NR) [neuron] => NAD(+) [neuron] (catalysed by NMRK1 [neuron]; PMID 26785480, 24786309)
- nicotinamide riboside (NR) [neuron] inhibits aging [neuron] (PMID 27313027, 26785480, 24786309)
- resveratrol [neuron] activates AMPK (alpha subunit (PRKAA1 {phosphorylated at T172}:PRKAA2 {phosphorylated at T174}):gamma subunit (PRKAG1:PRKAG3:PRKAG2):beta subunit (PRKAB2:PRKAB1)) {active} [neuron] (PMID 22560220, 21778691, 26180587, 24582596)
- resveratrol [neuron] activates SIRT1 {active} [neuron] (PMID 21364612, 22560220, 21778691, 26180587, 21984601, 24582596)
- caloric restriction [neuron] activates SIRT1 {active} [neuron] (PMID 21364612, 19276888, 19262508, 21658599)
- caloric restriction [neuron] activates AMPK (alpha subunit (PRKAA1 {phosphorylated at T172}:PRKAA2 {phosphorylated at T174}):gamma subunit (PRKAG1:PRKAG3:PRKAG2):beta subunit (PRKAB2:PRKAB1)) {active} [neuron] (PMID 19276888, 19262508)
- PARP1 {active} [neuron] => PARP1 {active} [neuron] (catalysed by ROS [neuron], excitotoxicity [neuron]; PMID 25881554, 24232095, 21390294)
- GHRL [neuron] activates AMPK (alpha subunit (PRKAA1 {phosphorylated at T172}:PRKAA2 {phosphorylated at T174}):gamma subunit (PRKAG1:PRKAG3:PRKAG2):beta subunit (PRKAB2:PRKAB1)) {active} [neuron] (PMID 23515333)
- energy homeostasis [neuron] activates AMPK (alpha subunit (PRKAA1 {phosphorylated at T172}:PRKAA2 {phosphorylated at T174}):gamma subunit (PRKAG1:PRKAG3:PRKAG2):beta subunit (PRKAB2:PRKAB1)) {active} [neuron] (PMID 18391175)
- DDIT4 [neuron] => DDIT4 {phosphorylated} [neuron] (catalysed by GSK3B {active} [neuron]; PMID 19963289)
- DDIT4 {phosphorylated} [neuron] => (degraded) (catalysed by PRKN [neuron]; requires UPS [neuron]; PMID 19963289, 25101677)
- DDIT4 [neuron] activates TSC1:TSC2 {active} [neuron] (PMID 25324725)
- UCHL1 [neuron] + PRKN [neuron] => UCHL1:PRKN [neuron] (association; catalysed by UCHL1 {mutated S18Y} [neuron]; inhibited by PRKN {mutation R42P} [neuron], PRKN {mutation T240R} [neuron], PRKN {mutation T415N} [neuron]; PMID 25403879)
- UCHL1:PRKN [neuron] => UCHL1 {K63 Ub chain} [neuron] (catalysed by UBE2V1:UBE2N [neuron]; PMID 25403879)
- UCHL1 [neuron] activates mTORC2 (MTOR:RICTOR:MAPKAP1:MLST8:PRR5) [neuron] (PMID 23297343)
- UCHL1 [neuron] inhibits PHLPP1 [neuron] (PMID 23297343, 20574456)
- mTORC1 (MTOR:MLST8:AKT1S1:RPTOR:DEPTOR) [neuron] => mTORC1 (MTOR:MLST8:AKT1S1:RPTOR:DEPTOR) [neuron] (inhibited by UCHL1 [neuron]; catalysed by DDB1:CUL4A [neuron], RHEB {GTP, active} [lysosome], Ragulator (LAMTOR3:LAMTOR2:LAMTOR1):RAGs (RRAGD:RRAGB:RRAGA:RRAGC):SLC38A9 [lysosome]; PMID 19143635, 23297343)
- PHLPP1 [neuron] inhibits Akt pathway [neuron] (PMID 23297343, 20574456)
- RPS6KB1 [neuron] => RPS6KB1 {phosphorylated at T389} [neuron] (catalysed by mTORC1 (MTOR:MLST8:AKT1S1:RPTOR:DEPTOR) [neuron]; PMID 21329690)
- RPS6KB1 {phosphorylated at T389} [neuron] inhibits mTORC2 (MTOR:RICTOR:MAPKAP1:MLST8:PRR5) [neuron] (PMID 19995915, 23802099, 21329690)
- GATOR2 {active} [neuron] inhibits GATOR1 (NPRL3:NPRL2:DEPDC5) [neuron] (PMID 25819761, 26449471, 26721988)
- SESN2 [neuron] + GATOR2 {active} [neuron] => sestrin:GATOR2 (GATOR2:SESN2 {active}) [neuron] (association; PMID 25819761, 26449471, 26721988)
- GATOR1 (NPRL3:NPRL2:DEPDC5) [neuron] activates epilepsy, familial focal [neuron] (PMID 27208208)
- GATOR1 (NPRL3:NPRL2:DEPDC5) [neuron] inhibits RAGs (RRAGD:RRAGB:RRAGA:RRAGC) (PMID 25819761, 26449471, 26721988)
- autophagy-lysosome system [lysosome] activates amino acids [lysosome] (PMID 23802099)
- amino acids [lysosome] activates arginine [lysosome] (PMID 23802099, 21157483, 23361334, 20381137)
- amino acids [lysosome] activates v-ATPase [lysosome] (PMID 27621362, 27197071)
- amino acids [lysosome] activates amino acids [neuron] (PMID 25819761, 26449471, 26721988)
- arginine [lysosome] activates SLC38A9 (PMID 27621362, 23802099, 21157483, 23361334, 26721988, 20381137)
- v-ATPase [lysosome] activates Ragulator (LAMTOR3:LAMTOR2:LAMTOR1):RAGs (RRAGD:RRAGB:RRAGA:RRAGC):SLC38A9 [lysosome] (PMID 27621362, 27197071)
- amino acids [neuron] activates leucine [neuron] (PMID 25819761, 26449471, 26721988)
- SESN2 [neuron] => SESN2 [neuron] (catalysed by leucine [neuron]; PMID 26586190, 25819761, 26449471, 26721988)
- SESN2 [neuron] may activate AMPK (alpha subunit (PRKAA1 {phosphorylated at T172}:PRKAA2 {phosphorylated at T174}):gamma subunit (PRKAG1:PRKAG3:PRKAG2):beta subunit (PRKAB2:PRKAB1)) {active} [neuron] (PMID 26721988, 26031332)

Genes: TSC2, TSC1, UBE2V1, UBE2N, CALM1, MTOR, MLST8, AKT1S1, RPTOR, DEPTOR, UCHL1, PRKN, RICTOR, MAPKAP1, PRR5, SESN2, SLC38A9, DDB1, CUL4A, NPRL3, NPRL2, DEPDC5, PRKAB2, PRKAB1, PRKAA1, PRKAA2, PRKAG1, PRKAG3, PRKAG2, RRAGD, RRAGB, RRAGA, RRAGC, LAMTOR3, LAMTOR2, LAMTOR1, RPS6KB1, NAMPT, PARP1, RHEB, STK11, NMRK1, DDIT4, MAPK1, GSK3B, AKT1, PHLPP1, CAMKK2, SIRT1, GHRL

Small molecules and drugs: Ca2+, nicotinamide riboside (NR), leucine, amino acids, ATP, NAD(+), ROS, arginine, resveratrol, 2''-O-acetyl-ADP-D-ribose, AMP, nicotinamide

Outcomes and processes: UPS, caloric restriction, autophagy-lysosome system, catabolism, parthanatos, cytosolic calcium ion homeostasis, epilepsy, familial focal, apoptosis, NAD depletion, glycolysis, aging, Akt pathway, excitotoxicity, mitochondrial dysfunction, energy homeostasis